Ctf1
Organism: Mus musculus
Protein name: Cardiotrophin-1

Receptors in cell-cell communication lists:
- Il6st (Interleukin-6 receptor subunit beta): listed by Baccin 2020, Cain 2020, CellTalkDB, ConnectomeDB2025, Ding 2016, NicheNet v1, OmniPath ligrecextra, Skelly 2018, Yuzwa 2016; inferred from the human pair; stimulation; Cytokine; secreted ligand; curators' verdict: not expressed; PMID 9143707, 11834704, 23331499, 9030543
- Lifr (Leukemia inhibitory factor receptor): listed by Baccin 2020, Cain 2020, ConnectomeDB2025, Ding 2016, NicheNet v1, OmniPath ligrecextra, Skelly 2018; inferred from the human pair; stimulation; Cytokine; secreted ligand; curators' verdict: not expressed; PMID 11834704, 23331499, 9030543
- Ep300 (Histone acetyltransferase p300): listed by Ding 2016
- Il6st+Lifr: listed by LIANA mouse consensus
- Lifr+Il6st: listed by CellChatDB v2; LIFR signalling; secreted signaling; KEGG: mmu04060